MNXR131478: alcohol dehydrogenase

Reaction: NADH (MNXM10) + H(+) (MNXM1) + decanal (MNXM7260) = decan-1-ol (MNXM8520) + NAD(+) (MNXM8)
Mass and charge balanced.
Compounds:
- NADH (MNXM10; chebi:57945), C21H27N7O14P2, charge -2, SMILES NC(=O)C1=CN([C@@H]2O[C@H](COP(=O)([O-])OP(=O)([O-])OC[C@H]3O[C@@H](N4C=NC5=C4N=CN=C5N)[C@H](O)[C@@H]3O)[C@@H](O)[C@H]2O)C=CC1
- H(+) (MNXM1; mnx:PROTON), H, charge 1, SMILES [H+]
- decanal (MNXM7260; chebi:31457), C10H20O, charge 0, SMILES CCCCCCCCCC=O
- decan-1-ol (MNXM8520; chebi:28903), C10H22O, charge 0, SMILES CCCCCCCCCCO
- NAD(+) (MNXM8; chebi:57540), C21H26N7O14P2, charge -1, SMILES NC(=O)C1=CC=C[N+]([C@@H]2O[C@H](COP(=O)([O-])OP(=O)([O-])OC[C@H]3O[C@@H](N4C=NC5=C4N=CN=C5N)[C@H](O)[C@@H]3O)[C@@H](O)[C@H]2O)=C1
EC numbers: 1.1.1.1 (alcohol dehydrogenase)

The same reaction in each source database:
- SABIO-RK 12743: NAD+ + 1-Decanol = NADH + H+ + Decanal
